MNXR121276: reaction in the MetaNetX namespace

Reaction: GTP (MNXM1103553) + an [RNA 3'-phosphate cyclase]-L-histidine (MNXM163301) = diphosphate (MNXM11) + an [RNA ligase]-Ntau-(5'-guanosyl-phosphono)-L-histidine (MNXM163711)
Mass and charge balanced.

The same reaction in each source database:
- MetaCyc RXN-17932: GTP + an [RNA 3'-phosphate cyclase]-L-histidine => a 5'-guanosyl [RNA 3'-phosphate cyclase]-Ntau-phosphono-L-histidine + diphosphate
